Mtap (MGI:MGI:1914152)
Organism: Mus musculus
Type: Gene Ontology causal activity model

Annotated activities:
- Mtap acts causally upstream of or within methylation [mutant phenotype: PMID 22952318]